hydroxysqualene synthase
EC 4.2.3.156
Class: Lyases > Carbon-oxygen lyases > Acting on phosphates
Systematic name: presqualene diphosphate diphosphate-lyase (adding water; hydroxyasqualene-forming)
Also called: hpnC (gene name)

Reaction:
* presqualene diphosphate + H2O = hydroxysqualene + diphosphate

Reactions in KEGG:
* Presqualene diphosphate + H2O <=> Hydroxysqualene + Diphosphate (R11410)

Substrates:
* presqualene diphosphate; H2O

Products:
* hydroxysqualene; diphosphate

Comment:
* This enzyme, isolated from the bacteria Rhodopseudomonas palustris and Zymomonas mobilis, participates, along with EC 2.5.1.103, presqualene diphosphate synthase, and EC 1.17.8.1, hydroxysqualene dehydroxylase, in the conversion of all-trans-farnesyl diphosphate to squalene. Eukaryotes achieve the same goal in a single step, catalysed by EC 2.5.1.21, squalene synthase.

Orthologs:
* hydroxysqualene synthase (hpnC, K21679)

History:
* EC 4.2.3.156 created 2016

References:
* Pan JJ et al. Biosynthesis of Squalene from Farnesyl Diphosphate in Bacteria: Three Steps Catalyzed by Three Enzymes. ACS Cent Sci 1:77-82 (2015) PMID:26258173
